Automatic matches of the figure's words to Homo sapiens gene names (unchecked): CS, IL6, PINK1, RHOT1, FIS1, MFN1, SIRT1, VDR, MTOR
Automatic matches of the figure's words to Mus musculus gene names (unchecked): Cs, Il6, Pink1, Rhot1, Fis1, Mfn1, Sirt1, Vdr, Mtor, pl

Caption: Chronic hypoxemia contributes to inflammation, which generates mitochondrial dysfunction, impairments in mitochondrial turnover, and oxidant–antioxidant imbalance. Reduced respiration causes insufficient oxygenation and mitochondrial dysfunction, which in turn leads to alteration of mitochondrial OXPHOS and increases ROS levels. A disproportionate stimulation of fission induces mitochondrial dysfunction. Reduction in the mitochondrial fusion factor OPA1 impairs the mitochondrial network and promotes apoptosis. Blockade of fission Fis1 or Drp1 inhibits mitochondrial fragmentation. Oxidative stress triggers the TGF-β signaling pathway, which induces inhibitory effect on Nrf2, which in turn inhibits endogenous antioxidants. Oxidative stress induces cellular senescence via FOXO transcription factors and decreases SIRT-1 expression and enzyme activity; ROS activate the PI3K-mTOR pathway. Vitamin D supplementation prevents the mitochondrial dysfunction and oxidative stress by setting MFN1/2, OPA1, and Drp1 expression. Oxidative stress activates NF-κB and FOXO pathways which influences muscle wasting in COPD patients. Vitamin D and VDR represses NF-κB and modulates the post-translational modification and function of FoxO proteins. The beneficial effects of SIRT-1 on mitochondrial function are regulated by vitamin D, which acts by increasing SIRT-1 formation. Abbreviations: CPR = C-reactive protein; Drp1 = dynamin-related protein 1; 1,25(OH)2D3 = 1,25-dihydroxyvitamin D3; Fis1 = fission protein 1; FOXO = forkhead box O; IL-6 = interleukin-6; MFN1/2 = mitofusin-1/2; mTOR = mammalian target of rapamycin; MuRF1 = muscle-specific RING finger protein 1;NOS = nitrogen species; Nrf2 = nuclear factor erythroid 2-related factor 2; NF-κB = nuclear factor kappa; OPA1 = optic atrophy protein 1; OXPHOS = oxidative phosphorylation; PI3K = phosphatidylinositol-3-kinase; ROS = reactive oxygen species; RHOT-1/MIRO = Ras homolog family member T-1; TGF-β = transforming growth factor-beta; TNF-α = tumor necrosis-alpha; sirtuin-1 = SIRT-1; VDR = vitamin D receptor.
Paper: Vitamin D Impacts on Skeletal Muscle Dysfunction in Patients with COPD Promoting Mitochondrial Health. Cristina Russo, et al. Biomedicines. 2022 Apr;10(4):898. PMC9026965, F1
Pathway figure: Vitamin D Impacts on Skeletal Muscle Dysfunction in Patients with COPD Promoting Mitochondrial Health
